Pathway: glycolysis
Organism: Phenylobacterium zucineum (strain HLK1)

Class: Carbohydrate degradation

Sub-pathway: pyruvate from D-glyceraldehyde 3-phosphate
Step 4 of 5: Enolase, gene eno (PHZ_c1747), UniProt B4RBW1, EC 4.2.1.11
  (2R)-2-phosphoglycerate = phosphoenolpyruvate + H2O [RHEA:10164]
  Cofactors: Mg(2+)
  Location: Cytoplasm. Secreted. Cell surface
  Evidence for the pathway: by sequence model
